Drug: Sodium polyphosphate (USAN)
KEGG drug D05871

Properties:
  Formula: (PO3. Na)n

Efficacy:
  Pharmaceutic aid

Comment:
  In the graphic formula, n is 12 to 20.

Cross-references:
  PubChem: 47207532
